Organism: Homo sapiens

Subunits
Serine/threonine-protein kinase PINK1, mitochondrial (PINK1, UniProt Q9BXM7), EC 2.7.11.1. Protects against mitochondrial dysfunction during cellular stress, potentially by phosphorylating mitochondrial proteins
Mitochondrial Rho GTPase 2 (RHOT2, UniProt Q8IXI1), EC 3.6.5.-. Mitochondrial GTPase involved in mitochondrial trafficking. Probably involved in control of anterograde transport of mitochondria and their subcellular distribution (By similarity).
Trafficking kinesin-binding protein 1 (TRAK1, UniProt Q9UPV9). Involved in the regulation of endosome-to-lysosome trafficking, including endocytic trafficking of EGF-EGFR complexes and GABA-A receptors.

Enzyme or complex: PINK1-MIRO2-Milton complex